Pathway figure: Contribution of Exogenous Proline to Abiotic Stresses Tolerance in Plants: A Review
Paper: Contribution of Exogenous Proline to Abiotic Stresses Tolerance in Plants: A Review. Marjanossadat Hosseinifard, et al. Int J Mol Sci. 2022 May;23(9):5186. PMC9101538, F1

Caption: The metabolic pathway of proline synthesis in plants through glutamate and ornithine. Orn (represents ornithine), OAT (ornithine aminotransferase), Glu (glutamic acid), P5CS (delta-1-pyrroline-5-carboxylate synthase), P5CDH (delta-1-pyrroline-5-carboxylate dehydrogenase), GSA (glutamate-1-semialdehyde), P5C (pyrroline-5-carboxylate), P5CR (pyrroline-5-carboxylate reductase), ProDH (proline dehydrogenase).
